# NABP2
Organism: Homo sapiens

Complexes listed under this subunit:
1. NABP2 x4 [PDB; PDB:5d8f, PDB:5d8e]